EC 1.8.4.9: adenylyl-sulfate reductase (glutathione) (BRENDA) (part 2 of 2)

Protein in Glycine max: L. Merr., cv Williams 82 [Phartiyal 2008]
Substrates and products in Glycine max: 5'-adenylyl sulfate + glutathione -> AMP + sulfite + glutathione disulfide [Phartiyal 2008]; 5'-adenylylsulfate + dithiothreitol -> adenosine 5'-monophosphate + sulfite + oxidized dithiothreitol [Phartiyal 2008]
Inhibitors (-) in Glycine max: AMP (competitive inhibitor with respect to 5'-adenylyl sulfate) [Phartiyal 2008]; sulfite (up to 100 mM) has no inhibitory effect [Phartiyal 2008]
Ki in Glycine max: 1 mM for AMP [Phartiyal 2008]
KM in Glycine max: 0.0112 mM for 5'-adenylyl sulfate (30°C, pH 8.5, cosubstrate: dithiothreitol) [Phartiyal 2008]; 0.0174 mM for 5'-adenylyl sulfate (30°C, pH 8.5, cosubstrate: glutathione) [Phartiyal 2008]; 0.495 mM for glutathione (30°C, pH 8.5) [Phartiyal 2008]; 0.595 mM for dithiothreitol (30°C, pH 8.5) [Phartiyal 2008]
kcat in Glycine max: 8.4 s-1 for glutathione (30°C, pH 8.5) [Phartiyal 2008]; 8.4 s-1 for 5'-adenylyl sulfate (30°C, pH 8.5, cosubstrate: dithiothreitol) [Phartiyal 2008]; 10.1 s-1 for dithiothreitol (30°C, pH 8.5) [Phartiyal 2008]; 11.3 s-1 for 5'-adenylyl sulfate (30°C, pH 8.5, cosubstrate: glutathione) [Phartiyal 2008]
Specific activity in Glycine max: 0.207 µmol/min/mg [Phartiyal 2008]
Source tissue in Glycine max: root (cold-treatment increases expression and the total activity of APS reductase in root tissues) [Phartiyal 2008]; seed (sulfur and phosphorus deprivation increases expression level, while nitrogen starvation represses APS reductase mRNA transcript and protein levels) [Phartiyal 2008]
Subunits in Glycine max: dimer (2 * 46000, SDS-PAGE) [Phartiyal 2008]
Molecular weight in Glycine max: 46000 Da (2 * 46000, SDS-PAGE) [Phartiyal 2008]
Cloning in Glycine max: expression in Escherichia coli [Phartiyal 2008]
Names used in Glycine max: 5'-adenylylsulfate reductase [Phartiyal 2008]; APS reductase [Phartiyal 2008]

Protein in Lemna minor: studied in [Suter 2000]
Substrates and products in Lemna minor: 3'-phosphoadenosine-5'-phosphosulfate + glutathione -> adenosine 3',5'-diphosphate + sulfite + oxidized glutathione (no activity with 3'-phosphoadenosine-5'-phosphosulfate) [Suter 2000]; 5'-adenylylsulfate + dithioerythritol -> adenosine 5'-monophosphate + sulfite + oxidized dithioerythritol [Suter 2000]; 5'-adenylylsulfate + glutathione -> adenosine monophosphate + sulfite + oxidized glutathione [Suter 2000]
Inhibitors (-) in Lemna minor: 5'-adenylylsulfate (at 0.12 mM) [Suter 2000]; adenosine-5'-phosphate (competitive inhibition, Ki of 0.34 mM with 10 mM glutathione) [Suter 2000]; glutathione (at 60 mM) [Suter 2000]
KM in Lemna minor: 0.0065 mM for 5'-adenylylsulfate (with 10 mM glutathione as reductant) [Suter 2000]; 0.0122 mM for 5'-adenylylsulfate (with 40 mM glutathione as reductant) [Suter 2000]; 16.8 mM for glutathione (with 0.04 mM adenylylsulfate) [Suter 2000]
kcat in Lemna minor: 56 s-1 for 5'-adenylylsulfate [Suter 2000]
Specific activity in Lemna minor: 0.02-0.025 µmol/min/mg (crude extract, plants treated with 10 mM NH4Cl) [Suter 2000]
Localisation in Lemna minor: chloroplast (sequence contains chloroplast transit peptide) [Suter 2000]
Subunits in Lemna minor: dimer (alpha2, 2 * 43000, comparison of native mass after gel filtration with denatured after SDS-PAGE) [Suter 2000]
Molecular weight in Lemna minor: 43000 Da (SDS-PAGE) [Suter 2000]; 43640 Da (calculated from cDNA sequence) [Suter 2000]; 91300 Da (estimation by gel filtration with Superose 12) [Suter 2000]
Stability in Lemna minor: enzyme unstable during purification and storage, addition of 5 mM 5'-adenosine monophosphate stabilizes activity [Suter 2000]
Purification in Lemna minor: purification to homogeneity [Suter 2000]

Protein in Catharanthus roseus: studied in [Prior 1999]
Substrates and products in Catharanthus roseus: 5'-adenylylsulfate + dithioerythritol -> adenosine 5'-monophosphate + sulfite + oxidized dithioerythritol [Prior 1999]; 5'-adenylylsulfate + dithiothreitol -> adenosine 5'-monophosphate + sulfite + oxidized dithiothreitol [Prior 1999]; 5'-adenylylsulfate + glutathione -> adenosine monophosphate + sulfite + oxidized glutathione [Prior 1999]
Activators (+) in Catharanthus roseus: sulfate (optimal concentration between 350 and 500 mM) [Prior 1999]
KM in Catharanthus roseus: 0.0025 mM for 5'-adenylylsulfate (with glutathione as reductant) [Prior 1999]; 0.0038 mM for 5'-adenylylsulfate (with DTT as reductant) [Prior 1999]; 0.4 mM for DTT (with 5'-adenylylsulfate as substrate) [Prior 1999]; 3 mM for glutathione (with 5'-adenylylsulfate as substrate) [Prior 1999]
kcat in Catharanthus roseus: 2.1 s-1 for 5'-adenylylsulfate (with glutathione as reductant) [Prior 1999]; 3.4 s-1 for 5'-adenylylsulfate (with DTT as reductant) [Prior 1999]
Localisation in Catharanthus roseus: chloroplast (precursor imported in pea chloroplast in vitro) [Prior 1999]
Molecular weight in Catharanthus roseus: 45000 Da (mature protein without chloroplast transit peptide, calculated from cDNA sequence) [Prior 1999]; 51390 Da (calculated from cDNA sequence) [Prior 1999]
pH optimum in Catharanthus roseus: 8.8 (recombinant protein, expressed in Escherichia coli) [Prior 1999]

Protein in Ulva intestinalis: studied in [Gao 2000, Kim 2007]
Substrates and products in Ulva intestinalis: 3'-phosphoadenosine-5'-phosphosulfate + glutathione -> adenosine 3',5'-diphosphate + sulfite + oxidized glutathione (no activity with 3'-phosphoadenosine-5'-phosphosulfate) [Gao 2000]; 5'-adenylylsulfate + glutathione -> adenosine monophosphate + sulfite + oxidized glutathione [Gao 2000]; 5'-adenylyl sulfate + glutathione -> AMP + sulfite + glutathione disulfide [Kim 2007]
KM in Ulva intestinalis: 0.0065 mM for 5'-adenylylsulfate (with glutathione as reductant) [Gao 2000]; 1.39 mM for glutathione (with 5'-adenylylsulfate as substrate) [Gao 2000]; 0.0002 mM for glutathione [Kim 2007]; 0.011 mM for 5'-adenylyl sulfate [Kim 2007]
Specific activity in Ulva intestinalis: 0.004-0.02 µmol/min/mg (crude cell lysate) [Gao 2000]; 0.04 µmol/min/mg (purified recombinant enzyme) [Gao 2000]; 0.1-0.25 µmol/min/mg (crude cell lysate) [Gao 2000]
Molecular weight in Ulva intestinalis: 45700 Da (mature protein without chloroplast transit peptide, calculated from cDNA sequence) [Gao 2000]
Temperature optimum in Ulva intestinalis: 20-25 °C (purified, recombinant enzyme, Ea 10.1 kcal per mol between 0°C and 20°C) [Gao 2000]
Cloning in Ulva intestinalis: a heterologous system is constructed in which the C domain of EiAPR was fused to the carboxyl terminus of the APS reductase from Pseudomonas aeruginosa (PaAPR), an enzyme that normally uses thioredoxin as an electron donor and is incapable of using glutathione for this function. The hybrid enzyme, which retains the [4Fe-4S] cluster from PaAPR can use both thioredoxin and glutathione as an electron donor for 5'-adenylylsulfate reduction. Expression in Escherichia coli [Kim 2007]
Names used in Ulva intestinalis: EiAPR [Kim 2007]

Protein in Mycobacterium tuberculosis: studied in [Sun 2006, Senaratne 2006]
Substrates and products in Mycobacterium tuberculosis: 3'-phosphoadenosine-5'-phosphosulfate + glutathione -> adenosine 3',5'-bisphosphate + sulfite + oxidized glutathione [Sun 2006]; 5'-adenylylsulfate + glutathione + glutathione <=> adenosine monophosphate + sulfite + oxidized glutathione [Sun 2006]; 5'-adenylylsulfate + glutathione + glutathione -> adenosine monophosphate + sulfite + oxidized glutathione [Senaratne 2006]
KM in Mycobacterium tuberculosis: 0.00057 mM for 5'-adenylylsulfate (assay conditions: APS reductase (0.00021 mM), PK (8.4 units/ml), LDH (18.0 units/ml), adenylate kinase (10 units/ml), thioredoxin (0.0373 mM), MgCl2 (3.0 mM), DTT (2.0 mM), ATP (1.0 mM), PEP (1.0 mM), EDTA (1.0 mM), GSH (5.0 mM), NADH (0.030 mM), and Hepes (50 mM, pH 8.0), at 25°C) [Sun 2006]; 0.031 mM for 3'-phosphoadenosine-5'-phosphosulfate (assay conditions: APS reductase (0.0009 mM), EST (0.10 unit/ml), thioredoxin (0.037 mM), MgCl2 (3.0 mM), DTT (2.0 mM), pNPS (10 mM), GSH (5.0 mM), and Hepes (50 mM, pH 8.0), at 25°C) [Sun 2006]
kcat in Mycobacterium tuberculosis: 0.012 s-1 for 3'-phosphoadenosine-5'-phosphosulfate (assay conditions: APS reductase (0.0009 mM), EST (0.10 unit/ml), thioredoxin (0.037 mM), MgCl2 (3.0 mM), DTT (2.0 mM), pNPS (10 mM), GSH (5.0 mM), and Hepes (50 mM, pH 8.0), at 25°C) [Sun 2006]; 0.153 s-1 for 5'-adenylylsulfate (assay conditions: APS reductase (0.00021 mM), PK (8.4 units/ml), LDH (18.0 units/ml), adenylate kinase (10 units/ml), thioredoxin (0.0373 mM), MgCl2 (3.0 mM), DTT (2.0 mM), ATP (1.0 mM), PEP (1.0 mM), EDTA (1.0 mM), GSH (5.0 mM), NADH (0.030 mM), and Hepes (50 mM, pH 8.0), at 25°C) [Sun 2006]
Cloning in Mycobacterium tuberculosis: expressed in Escherichia coli strain BL21(DE3)-pLysS [Sun 2006]
Purification in Mycobacterium tuberculosis: Sepharose column chromatography [Sun 2006]
Names used in Mycobacterium tuberculosis: APS reductase [Sun 2006]; 5-adenosinephosphosulphate reductase [Senaratne 2006]; CysH [Senaratne 2006]

Protein in Zea mays: studied in [Kopriva 2001]
Natural substrates and products in Zea mays: enzyme is involved in sulfate assimilation, influence of chilling stress on the intercellular distribution of assimilatory sulfate reduction and thiols, overview [Kopriva 2001]
Activators (+) in Zea mays: chilling at 12°C induces oxidative stress by formation of H2O2 which increases oxidized glutathione concentration in mesophyll cells and bundle-sheath, increases enzyme activity in bundle-sheath cells, and induces enzyme expression in mesophyll cells [Kopriva 2001]
Source tissue in Zea mays: bundle sheath (accumulation of enzyme mRNA at 25°C, 3fold increased enzyme activity at 12°C) [Kopriva 2001]; leaf [Kopriva 2001]; mesophyll (enzyme mRNA appears after chilling) [Kopriva 2001]; chilling at 12°C induces oxidative stress which increases oxidized glutathione concentration in mesophyll cells and bundle-sheath, increases enzyme activity in bundle-sheath cells, mesophyll cells, and root tips, chilling alters the intercellular distribution of the enzyme [Kopriva 2001]; root (higher activity in tips than in mature roots, highly increased activity after chilling) [Kopriva 2001]
Names used in Zea mays: adenosine 5'-phosphosulfate reductase [Kopriva 2001]; APR [Kopriva 2001]

Protein in Archaeoglobus fulgidus: strain DSM 4304T [Schiffer 2006]
Substrates and products in Archaeoglobus fulgidus: 5'-adenylylsulfate + dithiothreitol => adenosine 5'-monophosphate + sulfite + oxidized dithiothreitol [Schiffer 2006]
Subunits in Archaeoglobus fulgidus: heterotetramer (2 * 75000 + 2 * 20000) [Schiffer 2006]
Molecular weight in Archaeoglobus fulgidus: 20000 Da (2 * 75000 + 2 * 20000) [Schiffer 2006]; 75000 Da (2 * 75000 + 2 * 20000) [Schiffer 2006]
Names used in Archaeoglobus fulgidus: adenosine-5'-phosphosulfate reductase [Schiffer 2006]; APS reductase [Schiffer 2006]; EC 1.8.99.2 (related) [Schiffer 2006]

Protein in Brassica juncea: indian mustard [Gao 2000]
Substrates and products in Brassica juncea: 3'-phosphoadenosine-5'-phosphosulfate + glutathione -> adenosine 3',5'-diphosphate + sulfite + oxidized glutathione (no activity with 3'-phosphoadenosine-5'-phosphosulfate) [Gao 2000]; 5'-adenylylsulfate + glutathione -> adenosine monophosphate + sulfite + oxidized glutathione [Gao 2000]
Specific activity in Brassica juncea: 0.001 µmol/min/mg (crude cell lysate from young leaves) [Gao 2000]

Protein in Conticribra weissflogii: studied in [Gao 2000]
Substrates and products in Conticribra weissflogii: 3'-phosphoadenosine-5'-phosphosulfate + glutathione -> adenosine 3',5'-diphosphate + sulfite + oxidized glutathione (no activity with 3'-phosphoadenosine-5'-phosphosulfate) [Gao 2000]; 5'-adenylylsulfate + glutathione -> adenosine monophosphate + sulfite + oxidized glutathione [Gao 2000]
Specific activity in Conticribra weissflogii: 0.2 µmol/min/mg (crude cell lysate) [Gao 2000]

Protein in Dunaliella salina: studied in [Gao 2000]
Substrates and products in Dunaliella salina: 3'-phosphoadenosine-5'-phosphosulfate + glutathione -> adenosine 3',5'-diphosphate + sulfite + oxidized glutathione (no activity with 3'-phosphoadenosine-5'-phosphosulfate) [Gao 2000]; 5'-adenylylsulfate + glutathione -> adenosine monophosphate + sulfite + oxidized glutathione [Gao 2000]
Specific activity in Dunaliella salina: 0.05-0.1 µmol/min/mg (crude cell lysate) [Gao 2000]

Protein in Emiliania huxleyi: studied in [Gao 2000]
Substrates and products in Emiliania huxleyi: 3'-phosphoadenosine-5'-phosphosulfate + glutathione -> adenosine 3',5'-diphosphate + sulfite + oxidized glutathione (no activity with 3'-phosphoadenosine-5'-phosphosulfate) [Gao 2000]; 5'-adenylylsulfate + glutathione -> adenosine monophosphate + sulfite + oxidized glutathione [Gao 2000]
Specific activity in Emiliania huxleyi: 0.1-0.4 µmol/min/mg (crude cell lysate) [Gao 2000]

Protein in Heterocapsa triquetra: studied in [Gao 2000]
Substrates and products in Heterocapsa triquetra: 3'-phosphoadenosine-5'-phosphosulfate + glutathione -> adenosine 3',5'-diphosphate + sulfite + oxidized glutathione (no activity with 3'-phosphoadenosine-5'-phosphosulfate) [Gao 2000]; 5'-adenylylsulfate + glutathione -> adenosine monophosphate + sulfite + oxidized glutathione [Gao 2000]
Specific activity in Heterocapsa triquetra: 0.0005-0.005 µmol/min/mg (crude cell lysate) [Gao 2000]

Protein in Isochrysis galbana: studied in [Gao 2000]
Substrates and products in Isochrysis galbana: 3'-phosphoadenosine-5'-phosphosulfate + glutathione -> adenosine 3',5'-diphosphate + sulfite + oxidized glutathione (no activity with 3'-phosphoadenosine-5'-phosphosulfate) [Gao 2000]; 5'-adenylylsulfate + glutathione -> adenosine monophosphate + sulfite + oxidized glutathione [Gao 2000]
Specific activity in Isochrysis galbana: 0.1-0.25 µmol/min/mg [Gao 2000]

Protein in Tetraselmis sp.: studied in [Gao 2000]
Substrates and products in Tetraselmis sp.: 3'-phosphoadenosine-5'-phosphosulfate + glutathione -> adenosine 3',5'-diphosphate + sulfite + oxidized glutathione (no activity with 3'-phosphoadenosine-5'-phosphosulfate) [Gao 2000]; 5'-adenylylsulfate + glutathione -> adenosine monophosphate + sulfite + oxidized glutathione [Gao 2000]
Specific activity in Tetraselmis sp.: 0.1-0.5 µmol/min/mg (crude cell lysate) [Gao 2000]

Protein in Thalassiosira oceanica: studied in [Gao 2000]
Substrates and products in Thalassiosira oceanica: 3'-phosphoadenosine-5'-phosphosulfate + glutathione -> adenosine 3',5'-diphosphate + sulfite + oxidized glutathione (no activity with 3'-phosphoadenosine-5'-phosphosulfate) [Gao 2000]; 5'-adenylylsulfate + glutathione -> adenosine monophosphate + sulfite + oxidized glutathione [Gao 2000]
Specific activity in Thalassiosira oceanica: 0.08-0.13 µmol/min/mg (crude cell lysate) [Gao 2000]

Protein in bacteria endosymbiont of Lucinoma aff. kazani: aps (Q0KG00) (fragment; autotrophic sulphide-oxidizing bacterium, symbiont of the clam Lucinoma kazani) [Duperron 2007]
Substrates and products in bacteria endosymbiont of Lucinoma aff. kazani: 5'-adenylylsulfate + glutathione -> adenosine monophosphate + sulfite + oxidized glutathione [Duperron 2007]
Names used in bacteria endosymbiont of Lucinoma aff. kazani: APS reductase [Duperron 2007]

Protein in Arabidopsis thaliana Col-0: APR2 (P92981) [Xu 2020]; studied in [Bekturova 2021]
Natural substrates and products in Arabidopsis thaliana Col-0: adenylyl sulfate + 2 glutathione -> AMP + sulfite + glutathione disulfide [Xu 2020, Bekturova 2021]

References:
[Prior 1999] Prior, A.; Uhrig, J.F.; Heins, L.; Wiesmann, A.; Lillig, C.H.; Stoltze, C.; Soll, J.; Schwenn, J.D. Structural and kinetic properties of adenylyl sulfate reductase from Catharanthus roseus cell cultures (1999), Biochim. Biophys. Acta, 1430, 25-38.
[Gao 2000] Gao, Y.; Schofield, O.M.E.; Leustek, T. Characterization of sulfate assimilation in marine algae focusing on the enzyme 5'-adenylylsulfate reductase (2000), Plant Physiol., 123, 1087-1096.
[Suter 2000] Suter, M.; von Ballmoos, P.; Kopriva, S.; Op den Camp, R.; Schaller, J.; Kuhlemeier, C.; Schurmann, P.; Brunold, C. Adenosine 5'-phosphosulfate sulfotransferase and adenosine 5'-phosphosulfate reductase are identical enzymes (2000), J. Biol. Chem., 275, 930-936.
[Kopriva 2001] Kopriva, S.; Jones, S.; Kopriva, A.; Suter, M.; von Ballmoos, P.; Brander, K.; Flueckiger, J.; Brunold, C. Influence of chilling stress on the intercellular distribution of assimilatory sulfate reduction and thiols in Zea mays (2001), Plant Biol., 3, 24-31.
[Sun 2006] Sun, M.; Leyh, T.S. Channeling in sulfate activating complexes (2006), Biochemistry, 45, 11304-11311.
[Schiffer 2006] Schiffer, A.; Fritz, G.; Kroneck, P.M.; Ermler, U. Reaction mechanism of the iron-sulfur flavoenzyme adenosine-5-phosphosulfate reductase based on the structural characterization of different enzymatic states (2006), Biochemistry, 45, 2960-2967.
[Kim 2007] Kim, S.K.; Gomes, V.; Gao, Y.; Chandramouli, K.; Johnson, M.K.; Knaff, D.B.; Leustek, T. The two-domain structure of 5-adenylylsulfate (APS) reductase from Enteromorpha intestinalis is a requirement for efficient APS reductase activity (2007), Biochemistry, 46, 591-601.
[Duperron 2007] Duperron, S.; Fiala-Medioni, A.; Caprais, J.C.; Olu, K.; Sibuet, M. Evidence for chemoautotrophic symbiosis in a Mediterranean cold seep clam (Bivalvia: Lucinidae): comparative sequence analysis of bacterial 16S rRNA, APS reductase and RubisCO genes (2007), FEMS Microbiol. Ecol., 59, 64-70.
[Senaratne 2006] Senaratne, R.H.; De Silva, A.D.; Williams, S.J.; Mougous, J.D.; Reader, J.R.; Zhang, T.; Chan, S.; Sidders, B.; Lee, D.H.; Chan, J.; Bertozzi, C.R.; Riley, L.W. 5-Adenosinephosphosulphate reductase (CysH) protects Mycobacterium tuberculosis against free radicals during chronic infection phase in mice (2006), Mol. Microbiol., 59, 1744-1753.
[Phartiyal 2008] Phartiyal, P.; Kim, W.S.; Cahoon, R.E.; Jez, J.M.; Krishnan, H.B. The role of 5-adenylylsulfate reductase in the sulfur assimilation pathway of soybean: molecular cloning, kinetic characterization, and gene expression (2008), Phytochemistry, 69, 356-364.
[Xu 2020] Xu, Z.; Wang, M.; Xu, D.; Xia, Z. The Arabidopsis APR2 positively regulates cadmium tolerance through glutathione-dependent pathway (2020), Ecotoxicol. Environ. Saf., 187, 109819 .
[Bekturova 2021] Bekturova, A.; Oshanova, D.; Tiwari, P.; Nurbekova, Z.; Kurmanbayeva, A.; Soltabayeva, A.; Yarmolinsky, D.; Srivastava, S.; Tureckova, V.; Strnad, M.; Sagi, M. Adenosine 5' phosphosulfate reductase and sulfite oxidase regulate sulfite-induced water loss in Arabidopsis (2021), J. Exp. Bot., 72, 6447-6466 .